Organism: Clostridium hiranonis DSM 13275
Source: RegPrecise 3
Regulator type: RNA regulatory element
Size: 1 genes in 1 operons
Method: comparative genomics reconstruction; positions are relative to the first gene's start codon

Regulated operons:
Operon ileS
  Element: TAAAGGCTATGATGA... at -355 (score 111.7)
  ileS (CLOHIR_01069): Isoleucyl-tRNA synthetase (EC 6.1.1.5)

Regulon: T-box(Ile) regulon
Biological process: Amino acid metabolism
Effector: Ile-tRNA
Regulator family: RF00230
Regulog: T-box(Ile) - Clostridiaceae
